Organisms with evidence: Arabidopsis thaliana, Pisum sativum, Spinacia oleracea
Source: PlantCyc 17.0

Steps:
1. L-glutamate [in] => L-glutamate [out]
   enzyme: glutamate/aspartate transporter [Pisum sativum], gene not recorded; located in mitochondrial inner membrane
   follows step 6
2. ammonium + L-glutamate + ATP => H+ + L-glutamine + ADP + phosphate (EC 6.3.1.2)
   enzyme: glutamine synthetase [Arabidopsis thaliana], encoded by AT1G66200, AT5G37600, AT3G17820, AT5G16570; located in cytosol; evidence: PMID 14757761. Note: Plants have two types of glutamine synthetase isoenzymes: one located in the cytosol (GS1) and the other in the chloroplast (GS2). The Arabidopsis GS1 is encoded by a small subfamily of five genes, whereas GS2 is encoded by a single gene. GS1 is the major form of glutamine synthetase detected in the root. In leaves, both GS1 and GS2 are abundant. Four genes encoding the cytosolic glutamine synthetase, GLN1;1, GLN1;2, GLN1;3 and GLN1;4 are expressed in the root but in different cell types. GLN1;1 and GLN1;4 have high substrate affinities. GLN1;2 and GLN1;3 have low substrate affinities. GLN1;1 is up-regulated under nitrogen limitation and down-regulated by ammonium excess. GLN1;4 is also up-regulated under nitrogen starvation but in less abundance than GLN1;1. On the other hand, GLN1;2 is up-regulated by ammonium. GLN1;3 is inhibited by a high concentration of glutamate.
   enzyme: glutamine synthetase [Arabidopsis thaliana], encoded by AT5G35630; evidence: PMID 15273293. Note: The enzyme is dual targeted to mitochondria and chloroplasts. Glutamine synthase (GS) activity was detected in highly purified Arabidopsis leaf mitochondria and in purified chloroplasts. The GS activity in light-adapted leaf mitochondrial was 4-fold higher than the leaf GS activity and the mitochondrial GS activity was dark-stable. Furthermore, both mitochondrial and chloroplastic GS activities were shown induced in response to CO2 limitation, a photorespiratory stress. In contrast, GS activity was absent in root mitochondria. All these support a role of the mitochondrial GS in photorespiratory ammonia re-fixation.
   enzyme: cytosolic glutamine synthetase [Solanum lycopersicum], gene not recorded. Note: A novel cytosolic glutamine synthetase was found to be induced in mesophyll tissues of PSt infested or phosphinothricin treated tomato leaves. The possible role for glutamine synthetase in nitrogen mobilization during infection was explored in this study.
3. L-glutamine [in] => L-glutamine [out]
   no enzyme is linked to this step in the database
4. L-glutamine [in] => L-glutamine [out]
   enzyme: glutamine-glutamate antiporter [Spinacia oleracea], gene not recorded; located in chloroplast
5. 2-oxoglutarate + L-glutamine + 2 reduced ferredoxin [iron-sulfur] cluster + 2 H+ => 2 L-glutamate + 2 oxidized ferredoxin [iron-sulfur] cluster (EC 1.4.7.1)
   enzyme: glutamate synthase [Vitis vinifera], gene not recorded (protein glutamate synthase (ferredoxin-dependent)). Note: There are two isoforms of glutamate synthase in plants, a ferredoxin-dependent form and an NADH-dependent form. The two isoforms are distributed in different tissues and at different developmental stages [PMID 12231780, 15501908]. The ferredoxin-dependent isoform is the major enzymic form in green leaves. It is essential for the re-assimilation of ammonium released from photorespiration and from primary ammonium assimilation. Most reported plant ferredoxin-dependent isoforms are monomeric.
   enzyme: glutamate synthase (ferredoxin-dependent) [Arabidopsis thaliana], encoded by AT5G04140; evidence: PMID 9596633. Note: There are two genes in Arabidopsis encoding ferredoxin-dependent glutamate synthase. GLU1 is primarily expressed in the leaves and its expression is induced by light and sucrose, whereas GLU2 is preferentially expressed in roots. Both GLU1 and GLU2 have a chloroplast targetting signal. GLU1 plays a major role in assimilating the large amount of ammonia released from photorespiration and is also involved in primary nitrogen assimilation in leaves. GLU2 may be involved in primary nitrogen assimilation in roots. The GLU1 mutant which has drastically reduced leaf Fd-GOGAT activities is not viable under photorespiration conditions. The GLU1 mutant does not respond to exogenously supplied inorganic nitrogen under normal conditions.
6. L-glutamate [in] => L-glutamate [out]
   enzyme: glutamine-glutamate antiporter [Spinacia oleracea], gene not recorded; located in chloroplast

Genes (6): AT1G66200, AT5G37600, AT5G35630, AT3G17820, AT5G16570, AT5G04140

Pathway name: glutamate-glutamine shuttle

Identifier: PWY-7061
Pathway class: Photosynthesis
Expected taxonomic range: Viridiplantae
References: PMID 15273293, 19555410, 16143558

Summary:
In plants photorespiratory glycine oxidation in leaf mitochondria yields ammonium in large amounts. The excessive amount of cytotoxic ammonia inside mitochondria is refixed into glutamate in the chloroplasts [PMID 19555410] since the critical enzyme glutamate synthase (GOGAT) is exclusively located in the chloroplasts. However our knowledge about how ammonia is shuffled from mitochondria into chloroplasts is incomplete. The original thoughts are that ammonia itself is either actively or passively transported into chloroplasts and it is in the chloroplasts where ammonia is refixed. Two other proposals emerged since the discovery of a mitochondrial localized glutamine synthase which suggested that ammonia is refixed into glutamine within mitochondria [PMID 15273293] and transported, in the form of either glutamine [PMID 16143558] or citrulline [PMID 15273293, 8278506] into chloroplasts thereafter. In the form of citrulline, the ornithine-citrulline shuttle not only transfers ammonia from mitochondria to chloroplasts, it also simultaneously transfers one molecule of CO2 that is released from photorespiration back into chloroplasts for refixation. However, this proposed dual-functional shuttle comes with an energy cost. Comparing to the conventional proposal of direct ammonia transfer, it would consume two additional molecules of ATP. On the other hand, the glutamine-glutamate shuttle although only transfers ammonia would not cost any additional energy [PMID 16143558]. Up to date, there is not enough evidence to distinguish which one(s) of the three scenarios operate in vivo.
